Pathway: NAD(+) biosynthesis
Organism: Clostridium botulinum (strain Kyoto / Type A2)

Class: Cofactor biosynthesis

Sub-pathway: deamido-NAD(+) from nicotinate D-ribonucleotide
Step 1 of 1: Probable nicotinate-nucleotide adenylyltransferase, gene nadD (CLM_3379), UniProt C1FVW3, EC 2.7.7.18
  nicotinate beta-D-ribonucleotide + ATP + H(+) = deamido-NAD(+) + diphosphate [RHEA:22860]
  Function: Catalyzes the reversible adenylation of nicotinate mononucleotide (NaMN) to nicotinic acid adenine dinucleotide (NaAD).
  Evidence for the pathway: by sequence model
